Organism: Homo sapiens
Source: CollecTRI2
Regulator class: other regulator or complex
Content: signed links from curated resources and from text mining of abstracts (ExTRI2); counts in brackets are statements of an increase or a decrease

Repressed targets (1):
- CTNNB1 (catenin beta 1): SIGNOR (0 up, 2 down); PMID 24827625

Regulator: MEST (mesoderm specific transcript)
